Relations of Homo sapiens PHF21B in Comparative Toxicogenomics Database, through Pathway Commons
Gene-to-gene relations here were derived automatically, often by joining two papers through a shared chemical. They need not mean that one gene acts on the other.

PHF21B has its expression controlled by NOG [PMID 27188386].
PHF21B is affected by 4,4'-sulfonyldiphenol [PMID 31601247]; Aflatoxin B2 alpha [PMID 30157460]; N(alpha)-methyl-L-tryptophan [PMID 31054353]; Resveratrol [PMID 23557933]; aflatoxin B1 [PMID 30157460]; benzo[a]pyrene [PMID 27901495]; benzo[e]pyrene [PMID 30157460]; bisphenol A [PMID 31601247]; cisplatin [PMID 27392435]; dorsomorphin [PMID 27188386]; fulvestrant [PMID 31601247]; lead(0) [PMID 28903495]; methapyrilene [PMID 30157460]; methylmercury chloride [PMID 23179753, 26272509, 27188386]; paracetamol [PMID 22230336]; silicon dioxide [PMID 25895662]; sodium arsenite [PMID 29301061]; sunitinib [PMID 31533062]; valproic acid [PMID 25979313, 29154799].